Regulator: STC2/HMOX1
Type: complex
Organism: Homo sapiens
Identifier: SIGNOR-C244
Members: STC2, HMOX1

Targets:
STC2/HMOX1 (complex) destabilizes heme (small molecule). PMID 22503972